# T22C1.3, Protein T22C1.3 (Caenorhabditis elegans)

Lipid-related gene in the LIPID MAPS Proteome Database (LMP008100). Gene ID 172565. UniProt Q22672.

Synonyms: CELE_T22C1.3
GO process: GPI anchor biosynthetic process (IEA)
GO component: integral component of membrane (IEA)
Domains: GPI transamidase subunit PIG-U